Reactions and enzymes of one metabolic pathway
1. chorismate + 2 L-glutamine + H2O = 4-amino-4-deoxychorismate + 2 L-glutamate + ammonia
   enzyme: 4-amino-4-deoxychorismate synthase (2-amino-4-deoxychorismate-forming) (EC 2.6.1.123)
   note: natural substrates
   ids: MetaCyc RXN-22440; BRENDA BR53390
2. 4-amino-4-deoxychorismate = 4-aminobenzoate + pyruvate
   enzyme: aminodeoxychorismate lyase (EC 4.1.3.38) [Saccharomyces cerevisiae S288C ABZ2; Escherichia coli K-12 pabC; Arabidopsis thaliana DAAT; Bacillus subtilis subsp. subtilis str. 168 pabC]
   note: ADC Lyase, PabC   see R01716; natural substrates
   ids: KEGG R05553; MetaCyc ADCLY-RXN; BRENDA BR47975
Gene names in square brackets are Swiss-Prot proteins with that EC number.

Pathway: 4-aminobenzoate biosynthesis II (MetaCyc pathway; reactions matched in BKMS-react)